MNXR191654: 1-acylglycerol-3-phosphate O-acyltransferase

Reaction: 1-hexadecanoyl-2-[(9Z)-hexadec-9-enoyl]-sn-glycero-3-phosphate (MNXM1106926) + CoA (MNXM727276) = (9Z)-hexadecenoyl-CoA (MNXM1364251) + 1-hexadecanoyl-sn-glycero-3-phosphate (MNXM732965)
Mass and charge balanced.
EC numbers: 2.3.1.51 (1-acylglycerol-3-phosphate O-acyltransferase)

The same reaction in each source database:
- MetaCyc RXN-17008: palmitoleoyl-CoA + 1-palmitoyl-sn-glycerol 3-phosphate => 1-palmitoyl-2-palmitoleoyl-sn-glycerol 3-phosphate + coenzyme A
- Rhea 37223: 1-hexadecanoyl-sn-glycero-3-phosphate + (9Z)-hexadecenoyl-CoA = 1-hexadecanoyl-2-[(9Z)-hexadec-9-enoyl]-sn-glycero-3-phosphate + CoA
- ModelSEED rxn48130: 1-Palmitoylglycerol 3-phosphate + 16:1-delta9-CoA = CoA + 1-hexadecanoyl-2-(9Z-hexadecenoyl)--sn-glycerol-3-phosphate
